Ortholog: Straboviridae DenB-like DNA endonuclease IV
KEGG ortholog K27585

## Functional classification
KEGG Orthology (KO) > Not Included in Pathway or Brite > Unclassified: genetic information processing > Viral proteins
